Organism: Homo sapiens
Source: CollecTRI2
Regulator class: DNA-binding transcription factor
Content: signed links from curated resources and from text mining of abstracts (ExTRI2); counts in brackets are statements of an increase or a decrease

Activated targets (6):
- MFF (mitochondrial fission factor): ExTRI2 (2 up, 0 down); PMID 34049973
- EGFR (epidermal growth factor receptor): ExTRI2 (4 up, 0 down); PMID 35217793, 10554288
- RAC1 (Rac family small GTPase 1): ExTRI2 (3 up, 0 down); PMID 35217793
- POMC (proopiomelanocortin): ExTRI2, NTNU Curated (32 up, 2 down); PMID 11290323, 12970370, 21622576, 25132258, 12651892, 11447259, 37726450, 15525497 and 12 more
- SLC7A11 (solute carrier family 7 member 11): ExTRI2; PMID 10554288
- AKT1 (AKT serine/threonine kinase 1): ExTRI2; PMID 10554288

Repressed targets (1):
- TSHB (thyroid stimulating hormone subunit beta): ExTRI2; PMID 11447259

Targets with no sign in the literature, given a positive sign by the database's default rules (1):
- CREB3L2 (cAMP responsive element binding protein 3 like 2): ExTRI2; PMID 31481663

Regulator: TBX19 (T-box transcription factor 19)
